One subsystem of OptFlux repository model Arabidopsis_core_model, a genome-scale metabolic model of Arabidopsis thaliana: 4 reactions and 6 genes.

1. F6P transketolase, EC 2.2.1.1
   Glyceraldehyde 3-phosphate + Fructose 6-phosphate <=> Erythrose 4-phosphate + Xylulose 5-phosphate  (chloroplast)
   Genes: 2*(AT3G60750 or AT2G45290)

2. S7P transketolase, EC 2.2.1.1
   Glyceraldehyde 3-phosphate + Sedoheptulose 7-phosphate <=> Xylulose 5-phosphate + Ribose 5-phosphate  (chloroplast)
   Genes: 2*(AT3G60750 or AT2G45290)

3. R5P isomerase, EC 5.3.1.6
   Ribose 5-phosphate <=> Ribulose 5-phosphate  (chloroplast)
   Genes: 2*(EMB3119 [AT3G04790])

4. Ru5P epimerase, EC 5.1.3.1
   Xylulose 5-phosphate <=> Ribulose 5-phosphate  (chloroplast)
   Genes: 8*(RPE [AT5G61410])

Subsystem: Calvin-Benson cycle, pentose phosphate pathway